Cholesterol metabolism in Streptomyces albus J1074
Subsystem of Salb-GEM, a genome-scale metabolic model of Streptomyces albus J1074. It holds 1 reaction and 4 genes.
The model file names no subsystems; reactions are grouped by the subsystem or pathway that their identifiers have in BiGG, VMH, KEGG or MetaCyc, so a group may be only a fragment of its pathway.

reaction | equation | compartment | EC | gene rule | PMID
farnesyltranstransferase | Farnesyl diphosphate + Isopentenyl diphosphate -> Geranylgeranyl diphosphate + Diphosphate | cytoplasm | 2.5.1.29 | XNR_0269 or XNR_1552 or XNR_5683 or XNR_5847 | -

Genes: XNR_0269, XNR_1552, XNR_5683, XNR_5847